SSA significantly impacts cancer by inhibiting cell proliferation, inducing apoptosis, suppressing invasion, reducing cell growth, and alleviating skin toxicity
Pharmacology, medical uses, and clinical translational challenges of Saikosaponin A: A review. Xiao-Hong Sun, et al. Heliyon. 2024 Nov 30;10(22). PMC11617869, F2

SSA significantly impacts cancer by inhibiting cell proliferation, inducing apoptosis, suppressing invasion, reducing cell growth, and alleviating skin toxicity. It inhibits hepatocellular carcinoma proliferation via ERK pathway suppression and COX-2 expression. In gastric cancer, SSA activates CROS, Ca2+, LDH, NOX4, and Caspase pathways to induce apoptosis. It triggers mitochondrial apoptosis in bladder cancer and inhibits neuroblastoma invasion by targeting P-VEGFR1, P-src, and P-AKT. In prostate cancer, SSA induces apoptosis through AKT/mTOR pathway inhibition, and in pancreatic cancer by suppressing P-EGFR, P-AKT, and P-PI3K signaling. In breast cancer, it inhibits proliferation via Bax/Bcl-2, c-myc, and CXCR-4 modulation, while reducing growth by affecting Th1/Th2 balance and the PI3K/AKT pathway. SSA also induces breast cancer cell apoptosis through mitochondrial pathways and DNA damage and promotes keratinocyte apoptosis by inhibiting the PI3K/AKT pathway, alleviating skin toxicity by suppressing immune responses

Automatic matches of the figure's words to Homo sapiens gene names (unchecked): MTOR, EGFR, NOX4, SRC, BAX, CXCR4, BAD, GC
